A compound

## Properties
* Formula: C8H9NO4
* Exact mass: 183.0532
* Mol weight: 183.1614

Name of this compound: 5-Methoxy-3-hydroxyanthranilate
KEGG compound C11466
Also called: 5-Methoxy-3-hydroxyanthranilic acid

## Cross-references
* PubChem: 13637
* ChEBI: 2085
* NIKKAJI: J2.774.612H
